CopR regulon
Streptococcus mutans UA159, RegPrecise 3

Biological process: Copper homeostasis
Effector: Copper ion, (Cu2+)
Regulator family: CopY
Regulator locus tag: SMU.424
Regulog: CopR - Streptococcaceae
Regulator type: Transcription factor
Regulation mode: repressor
Size: 3 genes in 1 operons
Method: comparative genomics reconstruction; positions are relative to the first gene's start codon

Regulated operons:
Operon copR-copA-copZ
  Sites: TTGTTGACAAATGTAGACAA at -63 (score 5.8); GTATCTACAAATGTAGATGA at -31 (score 5.4)
  copR (SMU.424): Copper transport transcriptional regulator CopR, CopY family
  copA (SMU.426): Copper-translocating P-type ATPase (EC 3.6.3.4)
  copZ (SMU.427): Copper chaperone
